Metabolic pathways (part 8 of 19)
Source: KEGG, through Pathway Commons. Organism: Homo sapiens.
Pathway Commons derived these pairs by rule from the database's reactions. Any PMIDs belong to those reactions, and may not test the pair.

Network:
- SI catalyses a step that precedes the step catalysed by ADPGK, HKDC1 [PMID 807575]; AGL, AKR1B1, ALG5, G6PC1, G6PC2, GANAB, GANC, GBA1, LCT, MOGS, SORD, UGCG; B4GALT1 [PMID 807575, 11947697]; GCK [PMID 807575, 8325892]; HK1 [PMID 807575, 1637300]; HK2 [PMID 807575, 2177945, 21177945]; HK3 [PMID 807575, 21072205]; KHK [PMID 807575, 2996495]; MGAM [PMID 807575, 3143729, 3897250, 9446624, 12547908].
- SLC27A5 catalyses a step that precedes the step catalysed by AANAT, ACOT2, ACSM5, ACSS2, ADK, ADPGK, AKR1B10, ALAS1, ALAS2, ALDH6A1, ASAH1, ASNS, ASS1, CERS1, CES5A, COASY, CYP27A1, DCK, DLST, FBP1, GMPS, GPAT3, HIBCH, HLCS, JMJD7-PLA2G4B, LIPT1, LPCAT2, LPCAT4, NADSYN1, NAGS, NT5C, OGDH, OGDHL, PAFAH2, PAPSS2, PDHB, PIGW, PLA2G10, PLA2G12A, PLA2G12B, PLA2G1B, PLA2G2A, PLA2G2C, PLA2G2D, PLA2G2E, PLA2G2F, PLA2G3, PLA2G4A, PLA2G4B, PLA2G4E, PLA2G5, PLA2G6, PLB1, PPCS, PPT1, SAT2, SCP2, SEPHS1, SPTLC1, SUCLA2, SUCLG1, SUCLG2; ACAA2, ACAT1 [PMID 6639941, 8584017]; ACSL4 [PMID 6639941, 9784915, 10479480, 12856180, 15292367, 15522816 and 4 more]; AMACR [PMID 7649182]; BAAT [PMID 2037576, 8034703, 9153233, 10092594, 10479480, 10578051 and 12 more]; DLD [PMID 10676873, 15355973]; NME1, NME1-NME2, NME2, NME3, NME4, NME5, NME6, NME7, PKLR, PKM [PMID 1735445, 1988962, 2355017, 6361812, 6639941, 7892212].
- SMPD1 catalyses a step that precedes the step catalysed by ASAH1 [PMID 1313189, 1718266, 1740330, 1840600, 7523573, 7744740 and 9 more]; CHKA, DEGS1, GALC, GBA1, LCT, SGMS2, UGT8; PCYT1A [PMID 7918629]; PHOSPHO1 [PMID 15175005]; SGMS1 [PMID 1313189, 7523573, 10200443, 11031259, 11777929, 15271800 and 2 more]; UGCG [PMID 1313189, 7523573, 10200443, 11031259, 11777929, 15271800 and 1 more].
- SORD catalyses a step that precedes the step catalysed by AKR1B1; HK1, HK2, HK3, HKDC1, KHK [PMID 14965227].
- SPHK2 catalyses a step that precedes the step catalysed by ASAH1, SGPL1.
- SPR catalyses a step that precedes the step catalysed by PAH [PMID 1883349, 8889590, 9450897, 9642259, 10727395, 21555948]; QDPR [PMID 7317032, 8304110]; TH [PMID 1883349, 2575455, 8101641, 10691773].
- SPTLC1 catalyses a step that precedes the step catalysed by AANAT, ACADL, ACADM, ACADVL, ACOT2, ACOX3, AGXT, AKR1B10, ALAS1, ALAS2, ASAH1, CBS, CERS1, CES5A, COASY, DLST, GPAT3, HIBCH, JMJD7-PLA2G4B, LPCAT2, LPCAT4, NAGS, OGDH, OGDHL, PAFAH2, PDHB, PIGW, PISD, PLA2G10, PLA2G12A, PLA2G12B, PLA2G1B, PLA2G2A, PLA2G2C, PLA2G2D, PLA2G2E, PLA2G2F, PLA2G3, PLA2G4A, PLA2G4B, PLA2G4E, PLA2G5, PLA2G6, PLB1, PPT1, PSPH, PTDSS1, PTDSS2, SAT2, SUCLA2, SUCLG1, SUCLG2; ACAA2 [PMID 9363775, 18371312]; ACAT1 [PMID 5725512, 9363775, 17371050]; ACSL4 [PMID 9363775, 10722674, 11889465, 12525535, 15292367, 17023427 and 12 more]; ACSM5 [PMID 9363775]; ACSS2 [PMID 9363775, 10722674, 10843999, 12623130, 17023427, 17331073 and 9 more]; ALDH6A1 [PMID 1527093, 9363775, 10947204]; BAAT [PMID 9153233, 10092594, 10578051, 10817395, 10884298, 10944470 and 6 more]; DLD [PMID 2365818, 3718468, 9363775, 9621512]; KDSR [PMID 9363775, 10722674, 15328338, 17023427, 17331073, 19416851 and 9 more]; SCP2 [PMID 9363775, 10706581]; SLC27A5 [PMID 9363775, 10479480, 10722674, 10749848, 11980911, 16357361 and 14 more].
- SQLE catalyses a step that precedes the step catalysed by FDFT1; LSS [PMID 5918048, 8593458, 10666321, 14766201].
- SRM catalyses a step that precedes the step catalysed by AGMAT, AMD1, ODC1; SAT2 [PMID 2730590].
- ST3GAL1 catalyses a step that precedes the step catalysed by B3GALT4, B3GALT5, CDIPT, CEPT1, CMAS, CRLS1, GLB1, NT5C, PGS1, PPCS, SELENOI, SGMS1, ST3GAL3, ST3GAL4, ST3GAL5, ST3GAL6, ST6GAL1, ST6GALNAC3, ST6GALNAC5, ST6GALNAC6, ST8SIA1, ST8SIA5; CHPT1 [PMID 7901202, 8027041, 8288606, 8920913, 10191259, 10504389 and 1 more]; ST6GALNAC1 [PMID 8027041, 10504389, 10536037]; ST6GALNAC4 [PMID 11062056].
- ST3GAL3 catalyses a step that precedes the step catalysed by CDIPT, CEPT1, CHPT1, CRLS1, NT5C, PGS1, PPCS, SELENOI, SGMS1, ST3GAL1, ST3GAL5, ST3GAL6, ST6GAL1, ST6GALNAC1, ST6GALNAC3, ST6GALNAC5, ST8SIA5; FUT3 [PMID 1520296, 1740457, 1977660, 8207002, 8288606, 8333853 and 6 more]; FUT5 [PMID 1520296, 1740457, 1977660, 8207002, 8288606, 8333853 and 5 more]; ST6GALNAC4 [PMID 8333853, 11062056]; ST6GALNAC6 [PMID 8333853, 17123352, 35508452]; ST8SIA1 [PMID 1606358, 8706663, 22735313].
- ST3GAL4 catalyses a step that precedes the step catalysed by CDIPT, CEPT1, CHPT1, CRLS1, NT5C, PGS1, PPCS, SELENOI, SGMS1, ST3GAL1, ST3GAL5, ST3GAL6, ST6GAL1, ST6GALNAC1, ST6GALNAC3, ST6GALNAC4, ST6GALNAC5, ST6GALNAC6, ST8SIA1, ST8SIA5; FUT3 [PMID 1520296, 1740457, 1977660, 8207002, 8288606, 8333853 and 4 more]; FUT5 [PMID 1520296, 1740457, 1977660, 7901202, 8207002, 8288606 and 6 more].
- ST3GAL5 catalyses a step that precedes the step catalysed by A4GALT, B3GNT5, B4GALT6, CDIPT, CEPT1, CMAS, CRLS1, GLB1, HEXA, NT5C, PGS1, PPCS, SELENOI, SGMS1, ST3GAL1, ST3GAL3, ST3GAL4, ST3GAL6, ST6GALNAC1, ST6GALNAC3, ST6GALNAC4, ST6GALNAC5, ST6GALNAC6, ST8SIA5; B4GALNT1 [PMID 1601877, 9822625]; CHPT1 [PMID 9822625, 10191259, 12221122]; ST6GAL1 [PMID 3064817]; ST8SIA1 [PMID 7937974, 8058740, 8195250, 9199191, 9822625].
- ST3GAL6 catalyses a step that precedes the step catalysed by CDIPT, CEPT1, CRLS1, NT5C, PGS1, PPCS, SELENOI, SGMS1, ST3GAL1, ST3GAL3, ST3GAL4, ST3GAL5, ST6GAL1, ST6GALNAC1, ST6GALNAC3, ST6GALNAC4, ST6GALNAC5, ST6GALNAC6, ST8SIA1; CHPT1 [PMID 10191259, 10206952, 12221122]; FUT5, FUT7 [PMID 1520296, 1740457, 1977660, 8207002, 8288606, 8333853 and 4 more]; FUT9 [PMID 10206952, 10386598]; ST8SIA5 [PMID 9199191, 10206952].
- ST6GAL1 catalyses a step that precedes the step catalysed by B4GALT3, CDIPT, CEPT1, CMAS, CRLS1, NT5C, PGS1, PPCS, SELENOI, SGMS1, ST3GAL1, ST3GAL3, ST3GAL4, ST3GAL5, ST3GAL6, ST6GALNAC1, ST6GALNAC3, ST6GALNAC4, ST6GALNAC5, ST6GALNAC6, ST8SIA1, ST8SIA5; CHPT1 [PMID 8027041, 10191259, 12221122].
- ST6GALNAC1 catalyses a step that precedes the step catalysed by CDIPT, CEPT1, CMAS, CRLS1, NT5C, PGS1, PPCS, SELENOI, SGMS1, ST3GAL1, ST3GAL3, ST3GAL4, ST3GAL5, ST3GAL6, ST6GAL1, ST6GALNAC3, ST6GALNAC4, ST6GALNAC5, ST6GALNAC6, ST8SIA1, ST8SIA5; CHPT1 [PMID 10191259, 10536037, 12221122].
- ST6GALNAC3 catalyses a step that precedes the step catalysed by CDIPT, CEPT1, CMAS, CRLS1, NT5C, PGS1, PPCS, SELENOI, SGMS1, ST3GAL1, ST3GAL3, ST3GAL4, ST3GAL5, ST3GAL6, ST6GAL1, ST6GALNAC1, ST6GALNAC5, ST6GALNAC6, ST8SIA1; CHPT1 [PMID 10191259, 12221122]; ST6GALNAC4 [PMID 11062056]; ST8SIA5 [PMID 9199191].
- ST6GALNAC4 catalyses a step that precedes the step catalysed by CDIPT, CEPT1, CHPT1, CMAS, CRLS1, NT5C, PGS1, PPCS, SELENOI, SGMS1, ST3GAL1, ST3GAL3, ST3GAL4, ST3GAL5, ST3GAL6, ST6GAL1, ST6GALNAC1, ST6GALNAC3, ST6GALNAC5, ST6GALNAC6, ST8SIA1, ST8SIA5.
- ST6GALNAC5 catalyses a step that precedes the step catalysed by CDIPT, CEPT1, CMAS, CRLS1, NT5C, PGS1, PPCS, SELENOI, SGMS1, ST3GAL1, ST3GAL3, ST3GAL4, ST3GAL5, ST3GAL6, ST6GAL1, ST6GALNAC1, ST6GALNAC3, ST6GALNAC6, ST8SIA1; CHPT1 [PMID 10191259, 12221122]; ST6GALNAC4 [PMID 11062056]; ST8SIA5 [PMID 9199191].
- ST6GALNAC6 catalyses a step that precedes the step catalysed by CDIPT, CEPT1, CMAS, CRLS1, NT5C, PGS1, PPCS, SELENOI, SGMS1, ST3GAL1, ST3GAL3, ST3GAL4, ST3GAL5, ST3GAL6, ST6GAL1, ST6GALNAC1, ST6GALNAC3, ST6GALNAC5, ST8SIA1; CHPT1 [PMID 10191259, 12221122]; ST6GALNAC4 [PMID 11062056]; ST8SIA5 [PMID 9199191].
- ST8SIA1 catalyses a step that precedes the step catalysed by B4GALNT1 [PMID 1601877, 1606358, 7937974, 8058740, 8195250, 8631981]; CDIPT, CEPT1, CMAS, CRLS1, HEXA, NT5C, PGS1, PPCS, SELENOI, SGMS1, ST3GAL1, ST3GAL3, ST3GAL4, ST3GAL5, ST3GAL6, ST6GAL1, ST6GALNAC1, ST6GALNAC3, ST6GALNAC4, ST6GALNAC5, ST6GALNAC6; CHPT1 [PMID 9199191, 10191259, 12221122]; ST8SIA5 [PMID 9199191].
- ST8SIA5 catalyses a step that precedes the step catalysed by B4GALNT1, CDIPT, CEPT1, CMAS, CRLS1, NT5C, PGS1, PPCS, SELENOI, SGMS1, ST3GAL1, ST3GAL3, ST3GAL4, ST3GAL5, ST3GAL6, ST6GAL1, ST6GALNAC1, ST6GALNAC3, ST6GALNAC4, ST6GALNAC5, ST6GALNAC6, ST8SIA1; CHPT1 [PMID 9199191, 10191259, 12221122].
- STT3B catalyses a step that precedes the step catalysed by ALG10, MOGS.
- Each of SUCLA2, SUCLG2 catalyses a step that precedes the step catalysed by AANAT, ACSS2, AKR1B10, ALDH5A1, ASAH1, BAAT, CERS1, CES5A, COASY, DHODH, GPAT3, HIBCH, ITPA, JMJD7-PLA2G4B, LPCAT2, LPCAT4, NME5, OGDHL, P4HA1, P4HA2, P4HA3, PAFAH2, PCK2, PFKP, PIGW, PLA2G10, PLA2G12A, PLA2G12B, PLA2G1B, PLA2G2A, PLA2G2C, PLA2G2D, PLA2G2E, PLA2G2F, PLA2G3, PLA2G4A, PLA2G4B, PLA2G4E, PLA2G5, PLA2G6, PLB1, PPT1, SAT2, SLC27A5, SPTLC1, UCK1; ACAA2 [PMID 7649996, 7775433, 7923814, 9469587, 9568246, 9765291 and 10 more]; ACAT1 [PMID 676035, 3709573, 9765290, 9765291, 10727444, 13181903 and 5 more]; ACOT2 [PMID 9153233, 9765291, 10092594, 10578051, 10817395, 10944470 and 6 more]; ACSL4 [PMID 9765291, 9784915, 10479480, 10675551, 11707336, 13783048]; ACSM5 [PMID 3705620, 5862532, 9765290, 9765291, 10434065, 10727444 and 5 more]; ALAS1, ALAS2 [PMID 2263504, 9765291]; ALDH6A1 [PMID 1527093, 6418146, 9765290, 9765291, 10727444, 10947204 and 5 more]; DLD [PMID 1429740, 1542694, 2188967, 2914958, 3174635, 7918575 and 22 more]; DLST [PMID 1542694, 2188967, 8076640, 9727038, 9765290, 9765291 and 12 more]; NAGS [PMID 7126172, 8898873, 9765291, 12459178, 12594532, 13783048]; OGDH [PMID 1542694, 8076640, 9765290, 9765291, 10727444, 11477096 and 8 more]; PDHB [PMID 3174635, 9045657, 9765290, 9765291, 10727444, 12372595 and 7 more]; SCP2 [PMID 9765291, 10706581, 13783048]; SDHA [PMID 6945861, 8682198, 9765290, 9765291, 10727444, 13181903 and 16 more].
- SUCLG1 catalyses a step that precedes the step catalysed by AANAT, ACSS2, AKR1B10, ALDH5A1, ASAH1, BAAT, CERS1, CES5A, COASY, DHODH, GPAT3, HIBCH, ITPA, JMJD7-PLA2G4B, LPCAT2, LPCAT4, NME5, OGDHL, P4HA1, P4HA2, P4HA3, PAFAH2, PCK2, PFKP, PIGW, PLA2G10, PLA2G12A, PLA2G12B, PLA2G1B, PLA2G2A, PLA2G2C, PLA2G2D, PLA2G2E, PLA2G2F, PLA2G3, PLA2G4A, PLA2G4B, PLA2G4E, PLA2G5, PLA2G6, PLB1, PPT1, SAT2, SLC27A5, SPTLC1, UCK1; ACAA2 [PMID 7649996, 7775433, 7923814, 9469587, 9568246, 9765291 and 10 more]; ACAT1 [PMID 676035, 3709573, 9765290, 9765291, 10727444, 13181903 and 6 more]; ACOT2 [PMID 9153233, 9765291, 10092594, 10578051, 10817395, 10944470 and 6 more]; ACSL4 [PMID 9765291, 9784915, 10479480, 10675551, 11707336, 13783048]; ACSM5 [PMID 3705620, 5862532, 9765290, 9765291, 10434065, 10727444 and 6 more]; ALAS1, ALAS2 [PMID 2263504, 9765291]; ALDH6A1 [PMID 1527093, 6418146, 9765290, 9765291, 10727444, 10947204 and 6 more]; DLD [PMID 1429740, 1542694, 2188967, 2914958, 3174635, 7918575 and 23 more]; DLST [PMID 1542694, 2188967, 8076640, 9727038, 9765290, 9765291 and 13 more]; NAGS [PMID 7126172, 8898873, 9765291, 12459178, 12594532, 13783048]; OGDH [PMID 1542694, 8076640, 9765290, 9765291, 10727444, 11477096 and 9 more]; PDHB [PMID 3174635, 9045657, 9765290, 9765291, 10727444, 12372595 and 8 more]; SCP2 [PMID 9765291, 10706581, 13783048]; SDHA [PMID 6945861, 8682198, 9765290, 9765291, 10727444, 13181903 and 17 more].
- SYNJ2 catalyses a step that precedes the step catalysed by INPP5B, PI4KB; PIK3C2G [PMID 7624799, 7713498, 7721860, 7761412, 8246984, 9113989 and 26 more]; PIP5K1B [PMID 9211928, 9367159, 9660759, 10224048, 11084340, 11302699 and 17 more]; PLCE1 [PMID 1644792, 2167438, 7607669, 7612006, 7633416, 7721860 and 20 more].
- TALDO1 catalyses a step that precedes the step catalysed by ALDOC [PMID 6765112, 12626877]; FBP1, HK1, HK2, HK3, HKDC1; GAPDH [PMID 10714828]; MPI [PMID 3080572, 8300619, 8307007, 9525984, 9585601, 10869557 and 4 more]; PFKP [PMID 2960695, 4241008, 6444721, 6451249, 7825568, 8117307 and 3 more]; TKTL2 [PMID 11283793].
- TAT catalyses a step that precedes the step catalysed by AASS, ACY1, ADA, AGXT, ALDH1A1, AMT, AOC2, AOC3, AOX1, ASNS, ASPG, BHMT, CPOX, CPS1, CTPS1, CYP1A2, DAO, DDC, FTCD, GFPT1, GGT5, GLS, GMPS, GNPDA2, HAL, HMBS, IDH3A, IDH3B, IDH3G, IL4I1, KYAT1, KYNU, LDHAL6A, MAOA, MAOB, MAT2B, ME1, ME2, ME3, MTR, NADSYN1, NME1, NME1-NME2, NME2, NME3, NME4, NME5, NME6, NME7, NOS3, OGDHL, P4HA1, P4HA2, P4HA3, PAH, PC, PDHB, PFAS, PIPOX, PKLR, PKM, PNPO, PPOX, PRDX6, SARDH, SCLY, SHMT1, TH, TPO, TYR, UPB1, XDH; ABAT [PMID 1973834, 6128088, 7721088, 7999802, 10407778, 15304357]; ALDH18A1 [PMID 1973834, 10037775]; ALDH4A1 [PMID 454616, 1973834, 2088925, 15663181]; BCAT2 [PMID 1973834, 6933702, 9165094]; DLD, DLST, OGDH [PMID 1542694, 1973834]; EARS2 [PMID 6128088, 7999802]; FPGS [PMID 1409616, 1973834, 6128088, 7999802, 8662720, 10777604 and 3 more]; GAD1, GAD2 [PMID 6128088, 7999802, 10673368, 14691540, 16602095, 16640556 and 3 more]; GCLM [PMID 6128088, 7826375, 7999802, 9675072, 10515893, 10733484 and 5 more]; GLUD2 [PMID 1973834, 3368458, 12324473]; GLUL [PMID 6128088, 7999802, 8551033, 9359847, 16267323, 16602095 and 4 more]; GOT1 [PMID 6128088, 7460273, 7999802, 27827456]; GOT2 [PMID 754189, 1973834, 3346220, 6930651, 15189131, 15849464]; HPD [PMID 3037254, 5487549, 6128088, 7999802, 9728330, 10942115 and 7 more]; IDH1 [PMID 1973834, 9866202, 16489927]; IDH2 [PMID 1973834, 8187868, 9866202, 12234803, 16489927]; NAGS [PMID 1973834, 6128088, 7126172, 7999802, 12459178]; OAT [PMID 1973834, 9514741]; PSAT1 [PMID 6128088, 7999802, 12633500, 16602095, 16640556, 21153519].
- TH catalyses a step that precedes the step catalysed by DDC [PMID 1540578, 2575455, 2590185, 4091266, 6127111, 8101641 and 2 more]; GOT1, GOT2, IL4I1, QDPR, TAT; TYR [PMID 6127111, 12210722].
- THTPA catalyses a step that precedes the step catalysed by BCKDHA, BCKDHB, DLD, DLST, NTPCR, OGDH, OGDHL, PDHB, TPK1.
- TK1 catalyses a step that precedes the step catalysed by DTYMK [PMID 3335503, 8024690]; TYMS [PMID 2243092, 2656695, 9342341, 12535661, 14967037, 15611477].
- TK2 catalyses a step that precedes the step catalysed by DTYMK [PMID 8024690, 9989599]; TYMS [PMID 2243092, 2656695, 9342341, 9989599, 12535661, 14967037].
- TKFC catalyses a step that precedes the step catalysed by ALDOC [PMID 4688871, 4982047].
- TKTL2 catalyses a step that precedes the step catalysed by ALDOC [PMID 4982047, 6765112, 12626877]; FBP1, GNPDA2, HK1, HK2, HK3, HKDC1, HPRT1, MPI, PGM1, PGM2, RPIA, XYLB; GAPDH [PMID 3170585, 10714828]; GFPT1 [PMID 1460020, 10198162, 11842094]; PFKP [PMID 4241008]; TALDO1 [PMID 11283793].
- TM7SF2 catalyses a step that precedes the step catalysed by CYP51A1, DHCR24, EBP, FAXDC2.
- TPK1 catalyses a step that precedes the step catalysed by BCKDHA, BCKDHB, DLD, DLST, NTPCR, OGDH, OGDHL, PDHB, THTPA.
- TRIT1 catalyses a step that precedes the step catalysed by IDI1.
- TUBA8 catalyses a step that precedes the step catalysed by ABAT; ALDH3A2 [PMID 7775433, 11356164, 12654921]; ALDH6A1 [PMID 1527093, 6418146, 8188708, 10947204, 11580916]; AOX1 [PMID 4452359, 6137188, 7567999, 7834997, 8962082, 11750882]; ECHS1 [PMID 4452359, 6137188, 7567999, 7649996, 7775433, 7834997 and 23 more].
- TUT4 catalyses a step that precedes the step catalysed by CTPS1, PFKP, UCK1.
- TYMP catalyses a step that precedes the step catalysed by APRT, DGUOK, HPRT1, NT5C, NT5C1A, NT5C1B, NT5C2, NT5C3A, NT5E, NT5M; DPYD [PMID 718961, 1512248, 1590793, 7028324, 7284378, 8221682 and 2 more]; PNP [PMID 718961, 6087295, 7028324, 9305963, 9693094, 11278417 and 2 more]; UPP2 [PMID 718961, 6087295, 7028324, 9305963, 9693094, 11278417 and 1 more].
- TYMS catalyses a step that precedes the step catalysed by DHFR [PMID 2243092, 2656695, 6323448, 6504041, 14967037]; DTYMK [PMID 2243092, 2656695, 8024690, 14967037]; NT5C [PMID 2243092, 4291247, 14967037].
- TYR catalyses a step that precedes the step catalysed by DDC [PMID 4091266].
- UCK1 catalyses a step that precedes the step catalysed by A4GALT, ABO, ALG13, ALG14, ALG5, B3GALNT1, B3GALT4, B3GALT5, B3GNT5, B3GNT6, B4GALNT1, B4GALT3, B4GALT6, C1GALT1, CEPT1, CHPF2, CHPT1, CHSY1, CRLS1, CSGALNACT2, DPAGT1, DPM2, DTYMK, EXT1, EXTL1, GALC, GALNT4, GCNT1, GLB1, MGAT1, MGAT2, MGAT3, MGAT4B, MGAT4C, MGAT5, NT5C, PFKP, PGS1, PIGA, PIGC, PIGH, PIGP, PIGQ, PIGY, PPCS, RRM1, SELENOI, SGMS1, ST3GAL1, ST3GAL5, ST6GAL1, ST6GALNAC1, ST6GALNAC3, ST6GALNAC4, ST6GALNAC5, ST6GALNAC6, ST8SIA1, ST8SIA5, SUCLA2, SUCLG1, SUCLG2, UGCG, UGT1A1, UGT1A10, UGT1A3, UGT1A4, UGT1A5, UGT1A6, UGT1A7, UGT1A8, UGT1A9, UGT2A1, UGT2A2, UGT2A3, UGT2B10, UGT2B11, UGT2B15, UGT2B17, UGT2B28, UGT2B4, UGT2B7, UGT8; CDIPT [PMID 2425833]; NME1, NME1-NME2, NME2, NME3, NME4, NME5, NME6, NME7, PKLR, PKM [PMID 1527001, 7864626, 8509416, 10449533, 11108725, 17180682].
- UGCG catalyses a step that precedes the step catalysed by A4GALT, ABO, AGL, ALG13, ALG14, ALG5, ASAH1, B3GALNT1, B3GALT4, B3GALT5, B3GNT5, B3GNT6, B4GALNT1, B4GALT1, B4GALT3, C1GALT1, CHPF2, CHSY1, CSGALNACT2, DEGS1, DPM2, ENPP1, EXT1, EXTL1, GALC, GALNT4, GALT, GANAB, GANC, GCK, GCNT1, GLB1, HK1, HK2, HK3, HKDC1, LCT, MGAT1, MGAT2, MGAT3, MGAT4B, MGAT4C, MGAT5, MOGS, PFKP, PIGA, PIGC, PIGH, PIGP, PIGQ, PIGY, SGMS1, SGMS2, SMPD1, UGDH, UGT1A1, UGT1A10, UGT1A3, UGT1A4, UGT1A5, UGT1A6, UGT1A7, UGT1A8, UGT1A9, UGT2A1, UGT2A2, UGT2A3, UGT2B10, UGT2B11, UGT2B15, UGT2B17, UGT2B28, UGT2B4, UGT2B7, UGT8; B4GALT6 [PMID 8643456, 10320813, 14662772, 15799713, 23290777, 23882130 and 2 more]; GBA1 [PMID 8643456]; RRM1 [PMID 8643456, 16376858].
- UGDH catalyses a step that precedes the step catalysed by B3GAT2, CHPF2, UGT1A5, UGT1A7, UGT2A1, UGT2A2, UGT2A3, UGT2B10, UGT2B28, UGT2B4, UXS1; EXT1 [PMID 9620772, 9756849]; UGT1A10, UGT1A6, UGT1A9, UGT2B15 [PMID 11714888, 15044486, 16696573, 21666065, 23462933]; UGT1A1 [PMID 1339448, 2229315, 2627761, 3090812, 3988241, 7263841 and 18 more]; UGT1A3 [PMID 11950779, 15044486, 18294823, 19794410, 22555810, 23580084 and 3 more]; UGT1A4 [PMID 1898728, 12433823, 14570768]; UGT1A8 [PMID 17875670]; UGT2B11 [PMID 1352209, 2249376, 8301571, 12433823, 14570768, 14680362]; UGT2B17, UGT2B7 [PMID 15044486, 25800201, 31701669].
- UGT1A1 catalyses a step that precedes the step catalysed by A4GALT, ABO, ALG13, ALG14, ALG5, B3GALNT1, B3GALT4, B3GALT5, B3GAT2, B3GNT5, B3GNT6, B4GALNT1, B4GALT3, B4GALT6, C1GALT1, CHPF2, CHSY1, CSGALNACT2, DPM2, EXT1, EXTL1, GALC, GALNT4, GCNT1, GLB1, GUSB, MGAT1, MGAT2, MGAT3, MGAT4B, MGAT4C, MGAT5, PFKP, PIGA, PIGC, PIGH, PIGP, PIGQ, PIGY, PRDX4, UGCG, UGT8, UXS1; RRM1 [PMID 1339448, 2229315, 2627761, 3090812, 3988241, 7263841 and 12 more].
- Each of UGT1A10, UGT1A3, UGT1A5, UGT1A6, UGT1A7, UGT1A9, UGT2A1, UGT2A2, UGT2A3, UGT2B10, UGT2B15, UGT2B17, UGT2B28, UGT2B4, UGT2B7 catalyses a step that precedes the step catalysed by A4GALT, ABO, ALG13, ALG14, ALG5, B3GALNT1, B3GALT4, B3GALT5, B3GAT2, B3GNT5, B3GNT6, B4GALNT1, B4GALT3, B4GALT6, C1GALT1, CHPF2, CHSY1, CSGALNACT2, DPM2, EXT1, EXTL1, GALC, GALNT4, GCNT1, GLB1, GUSB, MGAT1, MGAT2, MGAT3, MGAT4B, MGAT4C, MGAT5, PFKP, PIGA, PIGC, PIGH, PIGP, PIGQ, PIGY, PRDX4, RRM1, UGCG, UGT8, UXS1.
- UGT1A4 catalyses a step that precedes the step catalysed by A4GALT, ABO, ALG13, ALG14, ALG5, B3GALNT1, B3GALT4, B3GALT5, B3GAT2, B3GNT5, B3GNT6, B4GALNT1, B4GALT3, B4GALT6, C1GALT1, CHPF2, CHSY1, CSGALNACT2, DPM2, EXT1, EXTL1, GALC, GALNT4, GCNT1, GLB1, GUSB, MGAT1, MGAT2, MGAT3, MGAT4B, MGAT4C, MGAT5, PFKP, PIGA, PIGC, PIGH, PIGP, PIGQ, PIGY, PRDX4, UGCG, UGT8, UXS1; RRM1 [PMID 1898728, 12433823, 14570768, 16376858].
- UGT1A8 catalyses a step that precedes the step catalysed by A4GALT, ABO, ALG13, ALG14, ALG5, B3GALNT1, B3GALT4, B3GALT5, B3GAT2, B3GNT5, B3GNT6, B4GALNT1, B4GALT3, B4GALT6, C1GALT1, CHPF2, CHSY1, CSGALNACT2, DPM2, EXT1, EXTL1, GALC, GALNT4, GCNT1, GLB1, GUSB, MGAT1, MGAT2, MGAT3, MGAT4B, MGAT4C, MGAT5, PFKP, PIGA, PIGC, PIGH, PIGP, PIGQ, PIGY, PRDX4, UGCG, UGT8, UXS1; RRM1 [PMID 16376858, 17875670].
- UGT2B11 catalyses a step that precedes the step catalysed by A4GALT, ABO, ALG13, ALG14, ALG5, B3GALNT1, B3GALT4, B3GALT5, B3GAT2, B3GNT5, B3GNT6, B4GALNT1, B4GALT3, B4GALT6, C1GALT1, CHPF2, CHSY1, CSGALNACT2, DPM2, EXT1, EXTL1, GALC, GALNT4, GCNT1, GLB1, GUSB, MGAT1, MGAT2, MGAT3, MGAT4B, MGAT4C, MGAT5, PFKP, PIGA, PIGC, PIGH, PIGP, PIGQ, PIGY, PRDX4, UGCG, UGT8, UXS1; RRM1 [PMID 1352209, 2249376, 8301571, 12433823, 14570768, 14680362 and 1 more].
- UGT8 catalyses a step that precedes the step catalysed by A4GALT, ABO, ALG13, ALG14, ALG5, ASAH1, B3GALNT1, B3GALT1, B3GALT2, B3GALT4, B3GALT5, B3GALT6, B3GNT5, B3GNT6, B4GALNT1, B4GALT1, B4GALT2, B4GALT3, B4GALT4, B4GALT6, B4GALT7, C1GALT1, CHPF2, CHSY1, CSGALNACT2, DEGS1, DPM2, EXT1, EXTL1, GALNT4, GALT, GBA1, GCNT1, GLB1, LCT, MGAT1, MGAT2, MGAT3, MGAT4B, MGAT4C, MGAT5, PFKP, PIGA, PIGC, PIGH, PIGP, PIGQ, PIGY, SGMS1, SGMS2, SMPD1, UGCG, UGT1A1, UGT1A10, UGT1A3, UGT1A4, UGT1A5, UGT1A6, UGT1A7, UGT1A8, UGT1A9, UGT2A1, UGT2A2, UGT2A3, UGT2B10, UGT2B11, UGT2B15, UGT2B17, UGT2B28, UGT2B4, UGT2B7; GAL3ST1 [PMID 8830034, 9125199]; GALC [PMID 9125199]; RRM1 [PMID 9125199, 16376858, 25519837].
- UMPS catalyses a step that precedes the step catalysed by DPAGT1, NT5C.
- UPB1 catalyses a step that precedes the step catalysed by ABAT [PMID 11238307, 11508704]; ADA, AGXT, AMT, AOC2, AOC3, ASNS, ASPG, BCAT2, CTPS1, DAO, DLD, DPYS, FTCD, GLS, GLUD2, GMPS, HAL, HMBS, IL4I1, MAOA, MAOB, NADSYN1, NOS3, SHMT1, TAT; CPS1 [PMID 6249820, 7248316, 11508704]; GLUL [PMID 8551033, 9359847, 10989446, 11508704, 15385443, 16267323 and 1 more]; GNPDA2 [PMID 11508704].
- UPP2 catalyses a step that precedes the step catalysed by DPYD [PMID 1512248, 6087295, 7488099, 8083224, 8221682, 9305963 and 5 more]; PGM1 [PMID 7488099, 11278417, 12084455, 12849978]; PGM2 [PMID 12849978, 17804405]; PNP [PMID 6087295, 7488099, 9030766, 9305963, 11278417, 12084455 and 3 more]; TYMP [PMID 718961, 6087295, 7028324, 9305963, 9693094, 11278417 and 1 more]; UCK1 [PMID 7488099, 8812458, 11278417, 11306702, 12084455, 12199906 and 1 more].
- UROC1 catalyses a step that precedes the step catalysed by AMDHD1 [PMID 15221005, 19304569]; HAL.
- UROD catalyses a step that precedes the step catalysed by CPOX [PMID 3015909, 8159699, 8407975, 14633982]; UROS.
- UROS catalyses a step that precedes the step catalysed by HMBS; UROD [PMID 3015909, 3174619, 3805019, 6822570, 7592565, 8644733 and 3 more].
- UXS1 catalyses a step that precedes the step catalysed by XYLT1, XYLT2.
- XDH catalyses a step that precedes the step catalysed by AGXT, ALDH1A1, AOC2, AOC3, AOX1, BCAT2, CYP1A2, CYP3A43, DAO, HPRT1, IL4I1, MAOA, MAOB, NAT1, NAT2, PIPOX, PNP, PNPO, PPOX, SARDH; PRDX6 [PMID 807573, 3457020, 8428933, 8670112, 16401067, 17301077 and 4 more]; TPO [PMID 6094556].
- XYLB catalyses a step that precedes the step catalysed by TKTL2.
- Each of XYLT1, XYLT2 catalyses a step that precedes the step catalysed by A4GALT, ABO, ALG13, ALG14, ALG5, B3GALNT1, B3GALT4, B3GALT5, B3GNT5, B3GNT6, B4GALNT1, B4GALT3, B4GALT6, B4GALT7, C1GALT1, CHPF2, CHSY1, CSGALNACT2, DPM2, EXT1, EXTL1, GALC, GALNT4, GCNT1, GLB1, MGAT1, MGAT2, MGAT3, MGAT4B, MGAT4C, MGAT5, PFKP, PIGA, PIGC, PIGH, PIGP, PIGQ, PIGY, RRM1, UGCG, UGT1A1, UGT1A10, UGT1A3, UGT1A4, UGT1A5, UGT1A6, UGT1A7, UGT1A8, UGT1A9, UGT2A1, UGT2A2, UGT2A3, UGT2B10, UGT2B11, UGT2B15, UGT2B17, UGT2B28, UGT2B4, UGT2B7, UGT8.
- Phosphatidylserine is consumed under control of PISD, PTDSS1, PTDSS2.
- Each of 4-Acetamidobutanoate, D-glucaric acid, indole-3-acetic acid, Cis-3-chloroacrylic-acid, 3-chloroacrylic acid, chloroacetic acid, chloroacetaldehyde is consumed under control of ALDH3A2.
- (20R,22R)-20,22-dihydroxycholesterol is consumed under control of CYP11A1.
- Each of MSGG, T antigen is consumed under control of ST3GAL1.
- Gb4Cer is consumed under control of B3GALNT1, B3GALT5.
- GM1b is consumed under control of ST3GAL1, ST8SIA1, ST8SIA5.
- Each of G00007, alpha-Man-(1->2)-alpha-Man-(1->2)-alpha-Man-(1->3)-[alpha-Man-(1->2)-alpha-Man-(1->3)-[alpha-Man-(1->2)-alpha-Man-(1->6)]-alpha-Man-(1->6)]-beta-Man-(1->4)-beta-GlcNAc-(1->4)-alpha-GlcNAc(PP-Dol) is consumed under control of ALG6, ALG9.
- Each of G10595, glycan G10595 is consumed under control of ALG3, ALG9.
- Each of G10597, G10596, alpha-Man-(1->2)-alpha-Man-(1->2)-alpha-Man-(1->3)-[alpha-Man-(1->2)-alpha-Man-(1->3)-alpha-Man-(1->6)]-beta-Man-(1->4)-beta-GlcNAc-(1->4)-alpha-GlcNAc(PP-Dol), alpha-Man-(1->2)-alpha-Man-(1->2)-alpha-Man-(1->3)-[alpha-Man-(1->6)-[alpha-Man-(1->2)-alpha-Man-(1->3)]-alpha-Man-(1->6)]-beta-Man-(1->4)-beta-GlcNAc-(1->4)-alpha-GlcNAc(PP-Dol) is consumed under control of ALG12, ALG9.
- Each of G00006, (alpha-D-mannosyl)4-beta-D-mannosyldiacetylchitobiosyldiphosphodolichol is consumed under control of ALG11, ALG3.
- Each of G00008, glycan G00008 is consumed under control of ALG10, DAD1, STT3B.
- Each of GA2, beta-D-GalNAc-(1->4)-[alpha-Neu5Ac-(2->8)-alpha-Neu5Ac-(2->3)]-beta-D-Gal-(1->4)-beta-D-Glc-(1<->1')-Cer, beta-GalNAc-(1->4)-[alpha-Neu5Ac-(2->8)-alpha-Neu5Ac-(2->8)-alpha-Neu5Ac-(2->3)]-beta-Gal-(1->4)-beta-Glc-(1->1')-Cer is consumed under control of B3GALT4, B4GALNT1.
- Each of G10599, glycan G10599 is consumed under control of ALG10, ALG8.
- Glucuronide is consumed under control of GUSB, UGT1A1, UGT1A10, UGT1A3, UGT1A4, UGT1A5, UGT1A6, UGT1A7, UGT1A8, UGT1A9, UGT2A1, UGT2A2, UGT2A3, UGT2B10, UGT2B11, UGT2B15, UGT2B17, UGT2B28, UGT2B4, UGT2B7.
- 5,6,7,8-Tetrahydro-biopterin is consumed under control of PAH, QDPR, TH.
- H2O is consumed under control of CD38, GCH1, MOCS1.
- S-Adenosyl-L-methionine is consumed under control of AMD1, ASMT, BHMT, COMT, COQ3, COQ5, CPOX, GAMT, MAT2B, NNMT, PEMT, PNMT.
- Each of (S)-3-Hydroxy-2-methyl-butanoyl-CoA, acetoacetyl-CoA, 2-methylacetoacetyl-CoA, 3-oxoadipyl-CoA is consumed under control of EHHADH, HADH, HSD17B10, TUBA8.
- (S)-3-methyl-2-oxovaleric acid is consumed under control of BCAT2, BCKDHA, BCKDHB, IL4I1.
- L-Tetrahydro-folic acid is consumed under control of AMT, ATIC, BHMT, DHFR, FTCD, GART, MTHFD1, MTHFD1L, MTR, SHMT1.
- Each of 5-Formimino-tetrahydro-folic acid, formamide is consumed under control of FTCD.
- D-Fructose is consumed under control of HK1, HK2, HK3, HKDC1, KHK, SORD.
- NAD is consumed under control of CD38, NNT; NADK [PMID 22954684].
- D-Glucosamine 6-phosphate is consumed under control of GFPT1, GNPDA2.
- D-Fructose 6-phosphate is consumed under control of FBP1, GFPT1, GNPDA2, TKTL2.
- Each of Reduced thioredoxin, thioredoxin disulfide is consumed under control of RRM1.
- Lecithin is consumed under control of CEPT1, CHPT1, JMJD7-PLA2G4B, LPCAT4, PLA2G10, PLA2G12A, PLA2G12B, PLA2G1B, PLA2G2A, PLA2G2C, PLA2G2D, PLA2G2E, PLA2G2F, PLA2G3, PLA2G4A, PLA2G4B, PLA2G4E, PLA2G5, PLA2G6, PLAAT3, PLB1, PTDSS1, SELENOI, SGMS2; PLD1 [PMID 1637333, 2123453, 7876145, 9797479, 9837959, 12388770 and 7 more]; SGMS1 [PMID 15271800].
- Each of Nonaprenyl-4-hydroxybenzoate, Solanesyl diphosphate, C05848, Polyprenyl diphosphate is consumed under control of COQ2.
- 3alpha,7alpha-dihydroxy-5beta-cholestan-26-oic acid is consumed under control of CYP27A1, SLC27A5.
- UDP-N-acetylgalactosamine is consumed under control of ABO, B3GALNT1, B4GALNT1, CHSY1, CSGALNACT2, GALNT4.
- IP4 is consumed under control of INPP5J, ITPKB.
- Phosphopantetheine is consumed under control of COASY, ENPP1, PPCDC.
- Each of D-Fructose 1,6-bisphosphate, beta-D-fructofuranose 1,6-bisphosphate is consumed under control of ALDOC, FBP1.
- Neu5Ac is consumed under control of CMAS.
- ManNAc is consumed under control of GNE.
- Each of Maltose, amylose is consumed under control of AGL, GANC.
- Pyridoxal is consumed under control of AOX1, PNPO; PDXK [PMID 18346762].
- CMP is consumed under control of CDIPT, CEPT1, CHPT1, CRLS1, PGS1, PPCS, SELENOI, SGMS1, ST3GAL1, ST3GAL5, ST6GAL1, ST6GALNAC1, ST6GALNAC3, ST6GALNAC4, ST6GALNAC5, ST6GALNAC6, ST8SIA1, ST8SIA5.
- D-Mannose 6-phosphate is consumed under control of HK1, HK2, HK3, HKDC1, MPI.
- Each of C17554, ubiquinones, 3-hexaprenyl-4-hydroxy-5-methoxybenzoic acid, 3-hexaprenyl-4,5-dihydroxybenzoic acid, ubiquinone-8, 3-Polyprenyl-4-hydroxy-5-methoxybenzoate is consumed under control of COQ3.
- Each of 2-Lysolecithin, 1-(alk-1-enyl)-sn-glycero-3-phosphoethanolamine, monocarboxylic acid anion is consumed under control of JMJD7-PLA2G4B, LPCAT4, PLA2G10, PLA2G12A, PLA2G12B, PLA2G1B, PLA2G2A, PLA2G2C, PLA2G2D, PLA2G2E, PLA2G2F, PLA2G3, PLA2G4A, PLA2G4B, PLA2G4E, PLA2G5, PLA2G6, PLB1.
- N-Acetyl-L-glutamate is consumed under control of ACY1, NAGS.
- Each of 2-Oxo-5-aminovalerate, D-ornithine, 2-oxo monocarboxylic acid is consumed under control of DAO.
- Hexadecenal is consumed under control of SGPL1.
- HEME is consumed under control of FECH.
- Sphingomyelin is consumed under control of SGMS1, SGMS2, SMPD1.
- Xanthine is consumed under control of HPRT1, PNP, XDH.
- Ceramide is consumed under control of ASAH1, DEGS1, GALC, GBA1, LCT, SGMS2, UGT8; SGMS1, SMPD1, UGCG [PMID 15271800].
- D-Ribose 5-phosphate is consumed under control of HPRT1, RPIA, TKTL2.
- Each of 2-Methylserine, D-alanine is consumed under control of SHMT1.
- 3-Oxopropanoate is consumed under control of ABAT, ALDH6A1.
- galactose-1-phosphate is consumed under control of GALT.
- Each of NADP, NADPH, NADH is consumed under control of NADK, NNT.
- Each of Triphosphate, adenosylcob(III)yrinic acid a,c-diamide, cob(I)yrinic acid a,c diamide is consumed under control of MMAB.
- UDP-D-glucose is consumed under control of ALG5, GALT, UGDH; UGCG [PMID 15271800].
- Hydroxyproline is consumed under control of P4HA1, P4HA2, P4HA3, PRODH2, PYCR3.
- D-Fructose 1-phosphate is consumed under control of ALDOC, KHK.
- PHOSPHOCHOLINE is consumed under control of CHKA, PCYT1A, PHOSPHO1, SGMS1, SMPD1.
- UDP-D-galactose is consumed under control of A4GALT, ABO, B3GALT1, B3GALT2, B3GALT4, B3GALT5, B3GALT6, B3GNT5, B4GALT1, B4GALT2, B4GALT3, B4GALT4, B4GALT6, B4GALT7, C1GALT1, GALC, GALT, GLB1, UGT8.
- Cerebroside is consumed under control of GAL3ST1, GALC, LCT, UGT8.
- 5'-Phospho-ribosyl-N-formyl-glycinamidine is consumed under control of GART, PFAS.
- 4alpha-Methylzymosterol is consumed under control of HSD17B7.
- Each of S-methyl-5-thio-alpha-D-ribose 1-phosphate, S-methyl-5-thio-D-ribulose 1-phosphate is consumed under control of MRI1.